Jerby2010_Liver_Metabolism (BioModels MODEL1009150002): Nucleotides
Organism: an unnamed organism
146 reactions and 153 genes.

reaction | equation | compartment | EC | gene rule | PMID
NDP8ex: nucleoside-diphosphatase (UTP), extracellular | H2O + UTP -> H+ + Phosphate + UDP | extracellular | 3.1.3.2, 3.6.1.15, 3.6.1.39 | 124583.1 | -
SADT: sulfate adenylyltransferase | ATP + H+ + Sulfate -> Adenosine 5'-phosphosulfate + Diphosphate | cytoplasm | 2.7.7.4 | (9060.1) or (9061.1) | -
ADSK: adenylyl-sulfate kinase | Adenosine 5'-phosphosulfate + ATP -> ADP + H+ + 3'-Phosphoadenylyl sulfate | cytoplasm | 2.7.1.25 | (9060.1) or (9061.1) | -
BPNT2: 3',5'-bisphosphate nucleotidase (paps) | H2O + 3'-Phosphoadenylyl sulfate -> Adenosine 5'-phosphosulfate + Phosphate | cytoplasm | 3.1.3.7 | 10380.1 | -
NDPK1: nucleoside-diphosphate kinase (ATP:GDP) | ATP + GDP <-> ADP + GTP | cytoplasm | 2.7.4.6 | (29922.1) or (29922.2) or (4831.1 and 4830.1) or (4832.1) or (4831.1 and 4830.2) or (10201.1) | -
CYTK1n: cytidylate kinase (CMP),nuclear | ATP + CMP <-> ADP + CDP | nucleus | 2.7.4.14, 2.7.4.25 | 51727.1 | -
CYTK5n: cytidylate kinase (CMP),nuclear | CMP + GTP <-> CDP + GDP | nucleus | - | 51727.1 | -
CYTK9n: cytidylate kinase (CMP,dCTP),nuclear | CMP + dCTP <-> CDP + dCDP | nucleus | - | 51727.1 | -
CYTK8n: cytidylate kinase (CMP,dATP),nuclear | CMP + dATP <-> CDP + dADP | nucleus | - | 51727.1 | -
UMPK2n: UMP kinase (CTP),nuclear | CTP + UMP <-> CDP + UDP | nucleus | - | 51727.1 | -
CYTK7n: cytidylate kinase (CMP,UTP),nuclear | CMP + UTP <-> CDP + UDP | nucleus | - | 51727.1 | -
CYTK10n: cytidylate kinase (CMP,dGTP),nuclear | CMP + dGTP <-> CDP + dGDP | nucleus | - | 51727.1 | -
CYTK6n: cytidylate kinase (CMP,CTP),nuclear | CMP + CTP <-> 2 CDP | nucleus | - | 51727.1 | -
CYTK3n: cytidylate kinase (dCMP,CTP),nuclear | CTP + dCMP <-> CDP + dCDP | nucleus | - | 51727.1 | -
NDPK3n: nucleoside-diphosphate kinase (ATP:CDP),nuclear | ATP + CDP <-> ADP + CTP | nucleus | 2.7.4.6 | (4831.1 and 4830.1) or (4830.2 and 4831.1) | -
UMPK6n: UMP kinase (dCTP),nuclear | dCTP + UMP <-> dCDP + UDP | nucleus | - | 51727.1 | -
CYTK13n: cytidylate kinase (dCMP,dATP),nuclear | dATP + dCMP <-> dADP + dCDP | nucleus | - | 51727.1 | -
UMPK5n: UMP kinase (dATP),nuclear | dATP + UMP <-> dADP + UDP | nucleus | - | 51727.1 | -
NDPK8n: nucleoside-diphosphate kinase (ATP:dADP), nuclear | ATP + dADP <-> ADP + dATP | nucleus | 2.7.4.6 | (4831.1 and 4830.1) or (4830.2 and 4831.1) | -
CYTK2n: cytidylate kinase (dCMP),nuclear | ATP + dCMP <-> ADP + dCDP | nucleus | 2.7.4.13, 2.7.4.14, 2.7.4.25 | 51727.1 | -
CYTK12n: cytidylate kinase (dCMP,dCTP),nuclear | dCMP + dCTP <-> 2 dCDP | nucleus | - | 51727.1 | -
CYTK11n: cytidylate kinase (dCMP,dGTP),nuclear | dCMP + dGTP <-> dCDP + dGDP | nucleus | - | 51727.1 | -
CYTK4n: cytidylate kinase (dCMP,GTP),nuclear | dCMP + GTP <-> dCDP + GDP | nucleus | - | 51727.1 | -
CYTK14n: cytidylate kinase (dCMP,CTP),nuclear | dCMP + UTP <-> dCDP + UDP | nucleus | - | 51727.1 | -
NDPK7n: nucleoside-diphosphate kinase (ATP:dCDP), nuclear | ATP + dCDP <-> ADP + dCTP | nucleus | 2.7.4.6 | (4831.1 and 4830.1) or (4830.2 and 4831.1) | -
NDPK5n: nucleoside-diphosphate kinase (ATP:dGDP), nuclear | ATP + dGDP <-> ADP + dGTP | nucleus | 2.7.4.6 | (4831.1 and 4830.1) or (4830.2 and 4831.1) | -
UMPK7n: UMP kinase (dGTP),nuclear | dGTP + UMP <-> dGDP + UDP | nucleus | - | 51727.1 | -
ADK1: adenylate kinase | AMP + ATP <-> 2 ADP | cytoplasm | 2.7.4.3 | (122481.1) or (203.1) or (26289.1) or (26289.2) | -
DCYTDn: deoxycytidine deaminase, nuclear | Deoxycytidine + H2O + H+ -> Deoxyuridine + Ammonium | nucleus | 3.5.4.5 | 57379.1 | -
CYTDn: cytidine deaminase, nuclear | Cytidine + H2O + H+ -> Ammonium + Uridine | nucleus | 3.5.4.5 | 57379.1 | -
NDPK4m: nucleoside-diphosphate kinase (ATP:dTDP), mitochondrial | ATP + dTDP <-> ADP + dTTP | mitochondrion | 2.7.4.6 | 4833.1 | -
NDP7ex: nucleoside-diphosphatase (UDP), extracellular | H2O + UDP -> H+ + Phosphate + UMP | extracellular | 3.1.3.2, 3.6.1.5, 3.6.1.6 | 124583.1 | -
NTD2e: 5'-nucleotidase (UMP), extracellular | H2O + UMP -> Phosphate + Uridine | extracellular | 3.1.3.5 | 4907.1 | -
NDP3ex: nucleoside-diphosphatase (GDP), extracellular | GDP + H2O -> GMP + H+ + Phosphate | extracellular | 3.6.1.42, 3.6.1.5, 3.6.1.6 | 124583.1 | -
NTD9e: 5'-nucleotidase (GMP), extracellular | GMP + H2O -> Guanosine + Phosphate | extracellular | 3.1.3.5 | 4907.1 | -
DURIK1: deoxyuridine kinase (ATP:Deoxyuridine) | ATP + Deoxyuridine -> ADP + dUMP + H+ | cytoplasm | 2.7.1.145, 2.7.1.21 | (7083.1) or (7084.1) | -
TMDS: thymidylate synthase | dUMP + 5,10-Methylenetetrahydrofolate -> 7,8-Dihydrofolate + dTMP | cytoplasm | 2.1.1.45 | 7298.1 | -
DTMPK: dTMP kinase | ATP + dTMP <-> ADP + dTDP | cytoplasm | 2.7.4.12, 2.7.4.13, 2.7.4.9 | 1841.1 | -
NDPK4: nucleoside-diphosphate kinase (ATP:dTDP) | ATP + dTDP <-> ADP + dTTP | cytoplasm | 2.7.4.6 | (29922.2) or (10201.1) or (4831.1 and 4830.1) or (4832.1) or (4831.1 and 4830.2) or (29922.1) | -
NTD4e: 5'-nucleotidase (CMP), extracellular | CMP + H2O -> Cytidine + Phosphate | extracellular | 3.1.3.5, 3.1.3.91 | 4907.1 | -
ADK3: adentylate kinase (GTP) | AMP + GTP <-> ADP + GDP | cytoplasm | 2.7.4.10, 2.7.4.4 | (26289.1) or (26289.2) | -
DGNSKm: deoxyguanosine kinase | ATP + Deoxyguanosine -> ADP + dGMP + H+ | mitochondrion | 2.7.1.113, 2.7.1.145, 2.7.1.74 | (1716.5) or (1716.1) or (1716.4) or (1716.2) or (1716.3) | -
DGK2m: deoxyguanylate kinase (dGMP:dATP) (mitochondrial) | dATP + dGMP <-> dADP + dGDP | mitochondrion | - | - | -
NDPK8m: nucleoside-diphosphate kinase (ATP:dADP), mitochondrial | ATP + dADP <-> ADP + dATP | mitochondrion | 2.7.4.6 | 4833.1 | -
NDPK5m: nucleoside-diphosphate kinase (ATP:dGDP), mitochondrial | ATP + dGDP <-> ADP + dGTP | mitochondrion | 2.7.4.6 | 4833.1 | -
ADK3m: adentylate kinase (GTP) | AMP + GTP <-> ADP + GDP | mitochondrion | 2.7.4.10, 2.7.4.4 | 50808.1 | -
ATPH1e: ATP diphosphohydrolase | ATP + 2 H2O -> AMP + 2 H+ + 2 Phosphate | extracellular | 3.6.1.5 | (954.1) or (954.2) or (953.1) or (956.1) or (955.1) or (957.1) | -
NDPK1m: nucleoside-diphosphate kinase (ATP:GDP), mitochondrial | ATP + GDP <-> ADP + GTP | mitochondrion | 2.7.4.6 | 4833.1 | -
NDP10ex: nucleoside-diphosphatase (IDP), extracellular | H2O + IDP -> H+ + IMP + Phosphate | extracellular | 3.6.1.5, 3.6.1.6, 3.6.1.64 | 124583.1 | -
NDPK9: nucleoside-diphosphate kinase (ATP:IDP) | ATP + IDP <-> ADP + ITP | cytoplasm | 2.7.4.6 | (29922.2) or (10201.1) or (4831.1 and 4830.1) or (4832.1) or (4831.1 and 4830.2) or (29922.1) | -
UMPK4n: UMP kinase (GTP),nuclear | GTP + UMP <-> GDP + UDP | nucleus | - | 51727.1 | -
DGK1: deoxyguanylate kinase (dGMP:ATP) | ATP + dGMP <-> ADP + dGDP | cytoplasm | 2.7.4.12, 2.7.4.13, 2.7.4.8 | 2987.1 | -
NDPK5: nucleoside-diphosphate kinase (ATP:dGDP) | ATP + dGDP <-> ADP + dGTP | cytoplasm | 2.7.4.6 | (29922.2) or (10201.1) or (4831.1 and 4830.2) or (4832.1) or (4831.1 and 4830.1) or (29922.1) | -
CYTK10: cytidylate kinase (CMP,dGTP) | CMP + dGTP <-> CDP + dGDP | cytoplasm | - | 51727.1 | -
CYTK7: cytidylate kinase (CMP,UTP) | CMP + UTP <-> CDP + UDP | cytoplasm | - | 51727.1 | -
CYTK9: cytidylate kinase (CMP,dCTP) | CMP + dCTP <-> CDP + dCDP | cytoplasm | - | 51727.1 | -
CYTK1: cytidylate kinase (CMP) | ATP + CMP <-> ADP + CDP | cytoplasm | 2.7.4.14, 2.7.4.25 | 51727.1 | -
NDPK3: nucleoside-diphosphate kinase (ATP:CDP) | ATP + CDP <-> ADP + CTP | cytoplasm | 2.7.4.6 | (29922.2) or (10201.1) or (4831.1 and 4830.1) or (4832.1) or (4831.1 and 4830.2) or (29922.1) | -
UMPK2: UMP kinase (CTP) | CTP + UMP <-> CDP + UDP | cytoplasm | - | 51727.1 | -
RNDR3: ribonucleoside-diphosphate reductase (CDP) | CDP + Reduced thioredoxin -> dCDP + H2O + Oxidized thioredoxin | cytoplasm | 1.17.4.1 | 6240.1 and 6241.1 | -
CYTK4: cytidylate kinase (dCMP)(GTP) | dCMP + GTP <-> dCDP + GDP | cytoplasm | - | (26289.1) or (26289.2) | -
UMPK6: UMP kinase (dCTP) | dCTP + UMP <-> dCDP + UDP | cytoplasm | - | 51727.1 | -
NDPK7: nucleoside-diphosphate kinase (ATP:dCDP) | ATP + dCDP <-> ADP + dCTP | cytoplasm | 2.7.4.6 | (29922.2) or (10201.1) or (4831.1 and 4830.1) or (4832.1) or (4831.1 and 4830.2) or (29922.1) | -
CYTK12: cytidylate kinase (dCMP,dCTP) | dCMP + dCTP <-> 2 dCDP | cytoplasm | - | 51727.1 | -
CYTK13: cytidylate kinase (dCMP,dATP) | dATP + dCMP <-> dADP + dCDP | cytoplasm | - | 51727.1 | -
NDPK8: nucleoside-diphosphate kinase (ATP:dADP) | ATP + dADP <-> ADP + dATP | cytoplasm | 2.7.4.6 | (29922.2) or (10201.1) or (4831.1 and 4830.1) or (4832.1) or (4831.1 and 4830.2) or (29922.1) | -
ADKd: adenylate kinase (d form) | dAMP + dATP <-> 2 dADP | cytoplasm | - | (26289.2) or (26289.1) | -
UMPK5: UMP kinase (dATP) | dATP + UMP <-> dADP + UDP | cytoplasm | - | 51727.1 | -
CYTK8: cytidylate kinase (CMP,dATP) | CMP + dATP <-> CDP + dADP | cytoplasm | - | 51727.1 | -
CYTK5: cytidylate kinase (dCMP) | CTP + dCMP <-> CDP + dCDP | cytoplasm | - | 51727.1 | -
CYTK6: cytidylate kinase (CMP,CTP) | CMP + CTP <-> 2 CDP | cytoplasm | - | 51727.1 | -
CYTK3: cytidylate kinase (CMP)(GTP) | CMP + GTP <-> CDP + GDP | cytoplasm | - | (26289.1) or (26289.2) | -
CYTK11: cytidylate kinase (dCMP,dGTP) | dCMP + dGTP <-> dCDP + dGDP | cytoplasm | - | 51727.1 | -
CYTK2: cytidylate kinase (dCMP) | ATP + dCMP <-> ADP + dCDP | cytoplasm | 2.7.4.13, 2.7.4.14, 2.7.4.25 | 51727.1 | -
NDP6: nucleoside-diphosphatase (dCDP) | dCDP + H2O -> dCMP + H+ + Phosphate | cytoplasm | 3.6.1.12, 3.6.1.6 | - | -
CYTK14: cytidylate kinase (dCMP,UTP) | dCMP + UTP <-> dCDP + UDP | cytoplasm | - | 51727.1 | -
UMPK7: UMP kinase (dGTP) | dGTP + UMP <-> dGDP + UDP | cytoplasm | - | 51727.1 | -
TRDR: thioredoxin reductase (NADPH) | H+ + NADPH + Oxidized thioredoxin -> NADP+ + Reduced thioredoxin | cytoplasm | 1.6.4.5, 1.8.1.9 | (7296.3) or (7296.1) or (7296.4) or (7296.2) | -
RNDR4: ribonucleoside-diphosphate reductase (UDP) | Reduced thioredoxin + UDP -> dUDP + H2O + Oxidized thioredoxin | cytoplasm | 1.17.4.1 | 6240.1 and 6241.1 | -
NDPK6: nucleoside-diphosphate kinase (ATP:dUDP) | ATP + dUDP <-> ADP + dUTP | cytoplasm | 2.7.4.6 | (29922.2) or (10201.1) or (4831.1 and 4830.1) or (4832.1) or (4831.1 and 4830.2) or (29922.1) | -
NDP8: nucleoside-diphosphatase (dUDP) | dUDP + H2O -> dUMP + H+ + Phosphate | cytoplasm | 3.6.1.23 | 1841.1 | -
RNDR2: ribonucleoside-diphosphate reductase (GDP) | GDP + Reduced thioredoxin -> dGDP + H2O + Oxidized thioredoxin | cytoplasm | 1.17.4.1 | 6240.1 and 6241.1 | -
RNDR1: ribonucleoside-diphosphate reductase (ADP) | ADP + Reduced thioredoxin -> dADP + H2O + Oxidized thioredoxin | cytoplasm | 1.17.4.1 | 6240.1 and 6241.1 | -
NDPK10n: nucleoside-diphosphate kinase (ATP:dIDP), nuclear | ATP + dIDP <-> ADP + dITP | nucleus | 2.7.4.6 | (4831.1 and 4830.1) or (4830.2 and 4831.1) | -
NTD8: 5'-nucleotidase (dGMP) | dGMP + H2O -> Deoxyguanosine + Phosphate | cytoplasm | 3.1.3.5, 3.1.3.89 | (22978.1) or (30833.1) | -
NDPK7m: nucleoside-diphosphate kinase (ATP:dCDP), mitochondrial | ATP + dCDP <-> ADP + dCTP | mitochondrion | 2.7.4.6 | 4833.1 | -
NDPK1n: nucleoside-diphosphate kinase (ATP:GDP), nuclear | ATP + GDP <-> ADP + GTP | nucleus | 2.7.4.6 | (4831.1 and 4830.1) or (4830.2 and 4831.1) | -
NDP7er: nucleoside-diphosphatase (UDP), endoplasmic reticulum | H2O + UDP -> H+ + Phosphate + UMP | endoplasmic_reticulum | 3.1.3.2, 3.6.1.5, 3.6.1.6 | - | -
NTD7e: 5'-nucleotidase (AMP), extracellular | AMP + H2O -> Adenosine + Phosphate | extracellular | 3.1.3.5 | 4907.1 | -
ADAe: Adenosine deaminase, extracellular | Adenosine + H2O + H+ -> Inosine + Ammonium | extracellular | 3.5.4.4 | 100.1 | -
NDPK6n: nucleoside-diphosphate kinase (ATP:dUDP), nuclear | ATP + dUDP <-> ADP + dUTP | nucleus | 2.7.4.6 | (4831.1 and 4830.1) or (4830.2 and 4831.1) | -
DUTPDPn: dUTP diphosphatase, nuclear | dUTP + H2O -> dUMP + H+ + Diphosphate | nucleus | 3.6.1.-, 3.6.1.23, 3.6.1.9 | 1854.1 | -
CYTDK1: cytidine kinase (ATP) | ATP + Cytidine -> ADP + CMP + H+ | cytoplasm | 2.7.1.213, 2.7.1.48 | (7371.1) or (83549.1) | -
GUACYC: guanylate cyclase | GTP -> 3',5'-Cyclic GMP + Diphosphate | cytoplasm | 4.6.1.1, 4.6.1.2 | (2977.1 and 2983.1) or (4882.2) or (2982.1 and 2974.1) or (2986.1) or (4882.1) or (2984.1) or (4881.1) or (2977.1 and 2974.1) or (3000.1) or (2982.1 and 2983.1) | -
PDE4: 3',5'-cyclic-nucleotide phosphodiesterase | 3',5'-Cyclic GMP + H2O -> GMP + H+ | cytoplasm | 3.1.4.17, 3.1.4.35 | (5139.1) or (5146.1) or (5152.3) or (5152.14) or (5153.1) or (50940.1) or (5152.18) or (5140.1) or (5152.13) or (10846.1) or (5152.17) or (5145.1 and 5158.1 and 5149.1) or (5152.12) or (5152.19) or (5152.5) or (8654.3) or (8654.2) or (5152.10) or (5136.2) or (8654.1) or (5140.2) or (5152.2) or (5152.4) or (5152.15) or (5152.6) or (5152.7) or (5137.1) or (5138.1) or (5152.11) or (5152.16) or (5152.20) or (5145.1 and 5146.1 and 5147.1 and 5158.1 and 5148.1) or (5136.1) | -
GK1: guanylate kinase (GMP:ATP) | ATP + GMP <-> ADP + GDP | cytoplasm | 2.7.4.8 | 2987.1 | -
NTD9: 5'-nucleotidase (GMP) | GMP + H2O -> Guanosine + Phosphate | cytoplasm | 3.1.3.5 | 22978.1 | -
GMPR: GMP reductase | GMP + 2 H+ + NADPH -> IMP + NADP+ + Ammonium | cytoplasm | 1.7.1.7 | (2766.1) or (51292.1) or (51292.3) or (51292.2) | -
ADSS: adenylosuccinate synthase | L-Aspartate + GTP + IMP -> N6-(1,2-Dicarboxyethyl)-AMP + GDP + 2 H+ + Phosphate | cytoplasm | 6.3.4.4 | (159.1) or (122622.1) or (122622.2) | -
ADSL1: adenylosuccinate lyase | N6-(1,2-Dicarboxyethyl)-AMP -> AMP + Fumarate | cytoplasm | - | (158.1) or (158.2) | -
IMPD: IMP dehydrogenase | H2O + IMP + NAD+ -> H+ + NADH + Xanthosine 5'-phosphate | cytoplasm | 1.1.1.205 | (3614.1) or (3615.1) or (3614.2) | -
NTD10: 5'-nucleotidase (XMP) | H2O + Xanthosine 5'-phosphate -> Phosphate + Xanthosine | cytoplasm | 3.1.3.5 | 22978.1 | -
PUNP7: purine-nucleoside phosphorylase (Xanthosine) | Phosphate + Xanthosine <-> alpha-D-Ribose 1-phosphate + Xanthine | cytoplasm | 2.4.2.-, 2.4.2.1 | 4860.1 | -
PUNP1: purine-nucleoside phosphorylase (Adenosine) | Adenosine + Phosphate <-> Adenine + alpha-D-Ribose 1-phosphate | cytoplasm | 2.4.2.1 | 4860.1 | -
GMPS2: GMP synthase | ATP + L-Glutamine + H2O + Xanthosine 5'-phosphate -> AMP + L-Glutamate + GMP + 2 H+ + Diphosphate | cytoplasm | 6.3.5.2 | 8833.1 | -
DCK1n: Deoxycytidine kinase, nuclear (ATP) | ATP + Deoxycytidine <-> ADP + dCMP + H+ | nucleus | 2.7.1.145, 2.7.1.213, 2.7.1.74 | 1633.1 | -
DCK2n: Deoxycytidine kinase, nuclear (UTP) | Deoxycytidine + UTP <-> dCMP + H+ + UDP | nucleus | 2.7.1.74 | 1633.1 | -
ADK1m: adenylate kinase, mitochondrial | AMP + ATP <-> 2 ADP | mitochondrion | 2.7.4.3 | (204.3) or (204.1) or (205.1) or (205.3) or (205.2) or (204.2) | -
NTD7: 5'-nucleotidase (AMP) | AMP + H2O -> Adenosine + Phosphate | cytoplasm | 3.1.3.5 | (22978.1) or (93034.2) or (93034.1) | -
ADNK1: adenosine kinase | Adenosine + ATP -> ADP + AMP + H+ | cytoplasm | 2.7.1.20, 2.7.1.74 | (132.1) or (132.2) | -
CYTDK2m: cytidine kinase (ATP), mitochondrial | ATP + Cytidine -> ADP + CMP + H+ | mitochondrion | 2.7.1.213, 2.7.1.48 | - | -
TMDK1: thymidine kinase (ATP:thymidine) | ATP + Thymidine -> ADP + dTMP + H+ | cytoplasm | 2.7.1.145, 2.7.1.21 | (7084.1) or (7083.1) | -
NDPK10: nucleoside-diphosphate kinase (ATP:dIDP) | ATP + dIDP <-> ADP + dITP | cytoplasm | 2.7.4.6 | (29922.2) or (10201.1) or (4831.1 and 4830.1) or (4832.1) or (4831.1 and 4830.2) or (29922.1) | -
NDPK2n: nucleoside-diphosphate kinase (ATP:UDP), nuclear | ATP + UDP <-> ADP + UTP | nucleus | 2.7.4.6 | (4831.1 and 4830.1) or (4830.2 and 4831.1) | -
UMPK3n: UMP kinase (UTP),nuclear | UMP + UTP <-> 2 UDP | nucleus | - | 51727.1 | -
ADNCYC: adenylate cyclase | ATP -> cAMP + Diphosphate | cytoplasm | 4.6.1.1 | (112.1) or (55811.1) or (109.1) or (112.2) or (114.1) or (108.1) or (113.1) or (107.1) or (196883.1) or (115.1) or (111.1) | -
PDE1: 3',5'-cyclic-nucleotide phosphodiesterase | cAMP + H2O -> AMP + H+ | cytoplasm | 3.1.4.17, 3.1.4.53 | (5137.1) or (5142.1) or (5138.1) or (5151.4) or (5150.2) or (5143.1) or (5150.1) or (5151.5) or (5144.1) or (5151.3) or (5151.1) or (5140.2) or (10846.1) or (5136.2) or (27115.1) or (5141.1) or (8622.1) or (5151.2) or (5136.1) or (5139.1) or (50940.1) or (5153.1) or (5140.1) | -
ADNK1m: adenosine kinase, mitochondrial | Adenosine + ATP -> ADP + AMP + H+ | mitochondrion | 2.7.1.20, 2.7.1.74 | - | -
UMPK: UMP kinase | ATP + UMP <-> ADP + UDP | cytoplasm | 2.7.4.14, 2.7.4.22, 2.7.4.4 | 51727.1 | -
ATPH2e: ATP diphosphohydrolase | ADP + H2O -> AMP + H+ + Phosphate | extracellular | 3.1.3, 3.1.3.2, 3.6.1.15 | (954.2) or (954.1) or (953.1) or (956.1) or (955.1) or (957.1) | -
UMPKn: UMP kinase, nuclear | ATP + UMP <-> ADP + UDP | nucleus | 2.7.4.14, 2.7.4.22, 2.7.4.4 | 51727.1 | -
DADAe: Deoxyadenosine deaminase, extracellular | Deoxyadenosine + H2O + H+ -> Deoxyinosine + Ammonium | extracellular | 3.5.4.4 | 100.1 | -
ADPRDP: ADPribose diphosphatase | ADPribose + H2O -> AMP + 2 H+ + alpha-D-Ribose 5-phosphate | cytoplasm | 3.6.1.13 | 11164.1 | -
BPNT: 3',5'-bisphosphate nucleotidase | H2O + Adenosine 3',5'-bisphosphate -> AMP + Phosphate | cytoplasm | 3.1.3.7, 3.1.3.97 | 10380.1 | -
PDE4n: 3',5'-cyclic-nucleotide phosphodiesterase, Nucleus | 3',5'-Cyclic GMP + H2O -> GMP + H+ | nucleus | - | 5152.1 | -
NDPK2: nucleoside-diphosphate kinase (ATP:UDP) | ATP + UDP <-> ADP + UTP | cytoplasm | 2.7.4.6 | (29922.2) or (10201.1) or (4831.1 and 4830.1) or (4832.1) or (4831.1 and 4830.2) or (29922.1) | -
CTPS1: CTP synthase (NH3) | ATP + Ammonium + UTP -> ADP + CTP + 2 H+ + Phosphate | cytoplasm | 6.3.4.2 | 1503.1 | -
UMPK3: UMP kinase (UTP) | UMP + UTP <-> 2 UDP | cytoplasm | - | 51727.1 | -
CYTK1m: cytidylate kinase (CMP),mitochondrial | ATP + CMP <-> ADP + CDP | mitochondrion | 2.7.4.14, 2.7.4.25 | - | -
NDPK3m: nucleoside-diphosphate kinase (ATP:CDP), mitochondrial | ATP + CDP <-> ADP + CTP | mitochondrion | 2.7.4.6 | 4833.1 | -
NDPK4n: nucleoside-diphosphate kinase (ATP:dTDP), nuclear | ATP + dTDP <-> ADP + dTTP | nucleus | 2.7.4.6 | (4831.1 and 4830.1) or (4830.2 and 4831.1) | -
NTP3e: nucleoside-triphosphatase (GTP) | GTP + H2O -> GDP + H+ + Phosphate | extracellular | 3.6.1.15, 3.6.1.5, 3.6.5.1 | 124583.1 | -
NDPK9n: nucleoside-diphosphate kinase (ATP:IDP), nuclear | ATP + IDP <-> ADP + ITP | nucleus | 2.7.4.6 | (4831.1 and 4830.1) or (4830.2 and 4831.1) | -
AMPDA: Adenosine monophosphate deaminase | AMP + H2O + H+ -> IMP + Ammonium | cytoplasm | 3.5.4.17, 3.5.4.6 | (271.2) or (270.1) or (271.1) or (272.1) or (271.3) | -
UMPK4: UMP kinase (GTP) | GTP + UMP <-> GDP + UDP | cytoplasm | - | 51727.1 | -
DURIPP: deoxyuridine phosphorylase | Deoxyuridine + Phosphate <-> 2-Deoxy-D-ribose 1-phosphate + Uracil | cytoplasm | 2.4.2.1, 2.4.2.2, 2.4.2.3 | (4860.1) or (151531.1) | -
NTD1m: 5'-nucleotidase (dUMP),mitochondrial | dUMP + H2O -> Deoxyuridine + Phosphate | mitochondrion | 3.1.3.5, 3.1.3.89 | 56953.1 | -
DURIK1m: deoxyuridine kinase (ATP:Deoxyuridine), mitochondrial | ATP + Deoxyuridine -> ADP + dUMP + H+ | mitochondrion | 2.7.1.145, 2.7.1.21 | 7084.1 | -
URIDK2m: uridylate kinase (dUMP), mitochondrial | ATP + dUMP <-> ADP + dUDP | mitochondrion | 2.7.4.13, 2.7.4.4, 2.7.4.9 | - | -
NDPK6m: nucleoside-diphosphate kinase (ATP:dUDP), mitochondrial | ATP + dUDP <-> ADP + dUTP | mitochondrion | 2.7.4.6 | 4833.1 | -
DUTPDPm: dUTP diphosphatase | dUTP + H2O -> dUMP + H+ + Diphosphate | mitochondrion | 3.6.1.-, 3.6.1.23, 3.6.1.9 | 1854.1 | -
DADA: Deoxyadenosine deaminase | Deoxyadenosine + H2O + H+ -> Deoxyinosine + Ammonium | cytoplasm | 3.5.4.4 | 100.1 | -
NTD5m: 5'-nucleotidase (dTMP), mitochondrial | dTMP + H2O -> Phosphate + Thymidine | mitochondrion | 3.1.3.35, 3.1.3.5, 3.1.3.89 | 56953.1 | -
TMDK1m: thymidine kinase (ATP:thymidine) | ATP + Thymidine -> ADP + dTMP + H+ | mitochondrion | 2.7.1.145, 2.7.1.21 | 7084.1 | -
NTD6: 5'-nucleotidase (dAMP) | dAMP + H2O -> Deoxyadenosine + Phosphate | cytoplasm | 3.1.3.5, 3.1.3.89 | 22978.1 | -
DADNK: deoxyadenosine kinase | ATP + Deoxyadenosine -> ADP + dAMP + H+ | cytoplasm | 2.7.1.145, 2.7.1.74, 2.7.1.76 | - | -